PLCG1, phospholipase C, gamma 1 (Homo sapiens)

Lipid-related gene in the LIPID MAPS Proteome Database (LMP002259). Gene ID 5335. UniProt P19174.

Synonyms: NCKAP3; PLC-II; PLC1; PLC148; PLCgamma1
Map Location: 20q12-q13.1
EC Number: 3.1.4.11
Summary: The protein encoded by this gene catalyzes the formation of inositol 1,4,5-trisphosphate and diacylglycerol from phosphatidylinositol 4,5-bisphosphate. This reaction uses calcium as a cofactor and plays an important role in the intracellular transduction of receptor-mediated tyrosine kinase activators. For example, when activated by SRC, the encoded protein causes the Ras guanine nucleotide exchange factor RasGRP1 to translocate to the Golgi, where it activates Ras. Also, this protein has been shown to be a major substrate for heparin-binding growth factor 1 (acidic fibroblast growth factor)-activated tyrosine kinase. Two transcript variants encoding different isoforms have been found for this gene. [provided by RefSeq, Jul 2008]
Catalytic Activity: 1-phosphatidyl-1D-myo-inositol 4,5- bisphosphate + H(2)O = 1D-myo-inositol 1,4,5-trisphosphate + diacylglycerol.
Cofactor: Name=Ca(2+); Xref=ChEBI
Enzyme Regulation: Activated by phosphorylation on tyrosine residues.
Function: Mediates the production of the second messenger molecules diacylglycerol (DAG) and inositol 1,4,5-trisphosphate (IP3). Plays an important role in the regulation of intracellular signaling cascades. Becomes activated in response to ligand- mediated activation of receptor-type tyrosine kinases, such as PDGFRA, PDGFRB, FGFR1, FGFR2, FGFR3 and FGFR4. Plays a role in actin reorganization and cell migration.
Ptm: Tyrosine phosphorylated in response to signaling via activated FLT3, KIT and PDGFRA (By similarity). Tyrosine phosphorylated by activated FGFR1, FGFR2, FGFR3 and FGFR4. Tyrosine phosphorylated by activated FLT1 and KDR. Tyrosine phosphorylated by activated PDGFRB. The receptor-mediated activation of PLCG1 involves its phosphorylation by tyrosine kinases, in response to ligation of a variety of growth factor receptors and immune system receptors. For instance, SYK phosphorylates and activates PLCG1 in response to ligation of the B-cell receptor. May be dephosphorylated by PTPRJ. Phosphorylated by ITK and TXK on Tyr-783 upon TCR activation in T-cells. {ECO
Ptm: Ubiquitinated by CBLB in activated T-cells.
Similarity: Contains 1 C2 domain. {ECO
Similarity: Contains 1 EF-hand domain. {ECO
Similarity: Contains 1 PI-PLC X-box domain. {ECO
Similarity: Contains 1 PI-PLC Y-box domain. {ECO
Similarity: Contains 1 SH3 domain. {ECO
Similarity: Contains 2 PH domains. {ECO
Similarity: Contains 2 SH2 domains. {ECO
Subcellular Location: Cell projection, lamellipodium. Cell projection, ruffle. Note=Rapidly redistributed to ruffles and lamellipodia structures in response to epidermal growth factor (EGF) treatment.
Subunit: Interacts with AGAP2 via its SH3 domain. Interacts (via SH2 domain) with RET. Interacts with FLT1 (tyrosine- phosphorylated) (By similarity). Interacts (via SH2 domain) with FGFR1, FGFR2, FGFR3 and FGFR4 (phosphorylated). Interacts with LAT (phosphorylated) upon TCR activation. Interacts (via SH3 domain) with the Pro-rich domain of TNK1. Associates with BLNK, VAV1, GRB2 and NCK1 in a B-cell antigen receptor-dependent fashion. Interacts with CBLB in activated T-cells; which inhibits phosphorylation. Interacts with SHB. Interacts (via SH3 domain) with the Arg/Gly- rich-flanked Pro-rich domains of KHDRBS1/SAM68. This interaction is selectively regulated by arginine methylation of KHDRBS1/SAM68. Interacts with INPP5D/SHIP1, THEMIS and CLNK (By similarity). Interacts with AXL, FLT4 and KIT. Interacts with RALGPS1. Interacts (via SH3 domain) with HEV ORF3 protein. Interacts (via the SH2 domains) with VIL1 (phosphorylated at C-terminus tyrosine phosphorylation sites). Interacts (via SH2 domain) with PDGFRA and PDGFRB (tyrosine phosphorylated). Interacts with PIP5K1C (By similarity). Interacts with NTRK1 and NTRK2 (phosphorylated upon ligand-binding). Interacts with SYK; activates PLCG1. Interacts with GRB2, LAT and THEMIS upon TCR activation in thymocytes (By similarity). Interacts with TESPA1; the association is increased with prolonged stimulation of the TCR and may facilitate the assembly of the LAT signalosome. {ECO
KEGG pathways: Inflammatory mediator regulation of TRP channels; Rap1 signaling pathway; Ras signaling pathway; Thyroid hormone signaling pathway
GO function: calcium ion binding (IEA); neurotrophin TRKA receptor binding (IPI); phosphatidylinositol phospholipase C activity (IDA); phospholipase C activity (TAS); protein kinase binding (IPI); receptor signaling protein activity (NAS)
GO process: activation of MAPKK activity (TAS); activation of phospholipase C activity (TAS); axon guidance (TAS); blood coagulation (TAS); calcium-mediated signaling (IMP); cell migration (IMP); cellular response to epidermal growth factor stimulus (IDA); cytokine-mediated signaling pathway (TAS); epidermal growth factor receptor signaling pathway (IMP); Fc-epsilon receptor signaling pathway (TAS); Fc-gamma receptor signaling pathway involved in phagocytosis (TAS); fibroblast growth factor receptor signaling pathway (TAS); innate immune response (TAS); inositol phosphate metabolic process (TAS); in utero embryonic development (IEA); leukocyte migration (TAS); neurotrophin TRK receptor signaling pathway (TAS); phospholipid catabolic process (IEA); positive regulation of angiogenesis (IDA); positive regulation of blood vessel endothelial cell migration (IDA); positive regulation of epithelial cell migration (IMP); positive regulation of release of sequestered calcium ion into cytosol (IMP); signal transduction (NAS); small molecule metabolic process (TAS); T cell receptor signaling pathway (TAS); viral process (IEA)
GO component: cell-cell junction (IEA); cell projection (IDA); COP9 signalosome (IDA); cytoplasm (IDA); cytosol (IDA); lamellipodium (IDA); plasma membrane (IDA); ruffle (IDA)
Domains: 1-phosphatidylinositol 4,5-bisphosphate phosphodiesterase gamma-1; C2 domain; EF-Hand 1, calcium-binding site; EF-hand domain; EF-hand domain pair; PLC-like phosphodiesterase, TIM beta/alpha-barrel domain; Phosphatidylinositol-4, 5-bisphosphate phosphodiesterase gamma; Phosphoinositide phospholipase C family; Phospholipase C, phosphatidylinositol-specific , X domain; Phospholipase C, phosphatidylinositol-specific, Y domain; Phospholipase C, phosphoinositol-specific, EF-hand-like; Pleckstrin homology domain; Pleckstrin homology-like domain; SH2 domain; SH3_domain